MNXR193072: N,N-dimethyl phenylurea N-demethylase

Reaction: formaldehyde + 2 an oxidized ferredoxin [iron-sulfur] cluster + 3-[3-(trifluoromethyl)phenyl]-1-methylurea + H2O = 2 a reduced ferredoxin [iron-sulfur] cluster + 2 H(+) + fluometuron + O2
Mass and charge balanced.
EC numbers: 1.14.15.38 (N,N-dimethyl phenylurea N-demethylase)

The same reaction in each source database:
- MetaCyc RXN-21363: fluometuron + 2 a reduced ferredoxin [iron-sulfur] cluster + dioxygen + 2 H+ => N'-[3-(trifluoromethyl)phenyl]-N-methylurea + formaldehyde + 2 an oxidized ferredoxin [iron-sulfur] cluster + H2O
